Dichlorvos
Sus scrofa, Comparative Toxicogenomics Database, MeSH D004006

Dichlorvos results in decreased activity of protein:
- ACHE (PMID 21467751)
- APEH (PMID 10953051)
- BCHE (PMID 4631366)
